# ATF6 (activating transcription factor 6)

Organism: Homo sapiens
Source: CollecTRI2
Regulator class: DNA-binding transcription factor
Content: signed links from curated resources and from text mining of abstracts (ExTRI2); counts in brackets are statements of an increase or a decrease

Activated targets (141):
- BGLAP (bone gamma-carboxyglutamate protein): ExTRI2, TRRUST; PMID 22102412, 28377952
- TNF (tumor necrosis factor): ExTRI2 (2 up, 0 down); PMID 32673694
- HSP90AA1 (heat shock protein 90 alpha family class A member 1): ExTRI2 (2 up, 0 down); PMID 35752616, 37704840
- MUC5B (mucin 5B, oligomeric mucus/gel-forming): ExTRI2; PMID 30336657
- TXNDC5 (thioredoxin domain containing 5): ExTRI2 (3 up, 0 down); PMID 29535165, 34933915, 32848143, 26683792
- EPHX2 (epoxide hydrolase 2): ExTRI2 (4 up, 0 down); PMID 22354938
- STARD4 (StAR related lipid transfer domain containing 4): ExTRI2, TRRUST (2 up, 0 down); PMID 16579971
- BECN1 (beclin 1): ExTRI2; PMID 28535855
- HSPA5 (heat shock protein family A (Hsp70) member 5): ExTRI2, TRRUST, TFactS, GOA, SIGNOR, NTNU Curated, DoRothEA_A (67 up, 2 down); PMID 12713871, 16452489, 11256944, 14973138, 10856300, 15899857, 10866666, 10564271 and 60 more
- IL10 (interleukin 10): ExTRI2; PMID 38007457
- HMGCS2 (3-hydroxy-3-methylglutaryl-CoA synthase 2): ExTRI2, NTNU Curated (2 up, 0 down); PMID 23924739
- IFIH1 (interferon induced with helicase C domain 1): ExTRI2; PMID 36197111
- BNIP3 (BCL2 interacting protein 3): ExTRI2; PMID 37807060
- SLC39A14 (solute carrier family 39 member 14): ExTRI2; PMID 28673968, 29490098
- TGFB1 (transforming growth factor beta 1): ExTRI2 (2 up, 0 down); PMID 32031621, 25502090
- GDF10 (growth differentiation factor 10): ExTRI2 (6 up, 0 down); PMID 26109318, 30084354, 14742429, 31029032, 21883374, 26551735, 27059255, 15598891
- EIF4G2 (eukaryotic translation initiation factor 4 gamma 2): ExTRI2; PMID 27461470
- PDIA4 (protein disulfide isomerase family A member 4): ExTRI2; PMID 38140584
- P4HB (prolyl 4-hydroxylase subunit beta): ExTRI2 (4 up, 0 down); PMID 27581066, 11823711, 31132146, 30974903
- WBP1 (WW domain binding protein 1): ExTRI2, TRRUST (4 up, 0 down); PMID 21841196
- HSP90B1 (heat shock protein 90 beta family member 1): ExTRI2, TFactS, DoRothEA_A (9 up, 0 down); PMID 9837962, 34744019, 21911445, 27333444, 16601230, 27587023, 25312904, 16274472 and 6 more
- OSTN (osteocrin): ExTRI2; PMID 26449458
- LMF1 (lipase maturation factor 1): ExTRI2 (5 up, 0 down); PMID 25035425
- SIRT1 (sirtuin 1): ExTRI2 (3 up, 0 down); PMID 38007457, 30537742
- RIPK3 (receptor interacting serine/threonine kinase 3): ExTRI2 (3 up, 0 down); PMID 34778458
- OS9 (OS9 endoplasmic reticulum lectin): ExTRI2; PMID 29725981
- AKT1 (AKT serine/threonine kinase 1): ExTRI2 (4 up, 0 down); PMID 27035093, 24134518, 23869584, 32194141
- PRNP (prion protein (Kanno blood group)): ExTRI2; PMID 23497519
- GRP (gastrin releasing peptide): ExTRI2 (2 up, 0 down); PMID 9837962, 10866666
- SEL1L (SEL1L adaptor subunit of SYVN1 ubiquitin ligase): ExTRI2, TFactS, DoRothEA_A (4 up, 0 down); PMID 17967421, 29725981, 27461470
- IL1B (interleukin 1 beta): ExTRI2; PMID 25593314
- RTN3 (reticulon 3): ExTRI2, TRRUST, DoRothEA_A (3 up, 0 down); PMID 17191123
- AFP (alpha fetoprotein): ExTRI2 (2 up, 0 down); PMID 36051342
- DUSP5 (dual specificity phosphatase 5): ExTRI2; PMID 31491992
- MCL1 (MCL1 apoptosis regulator, BCL2 family member): ExTRI2 (2 up, 2 down); PMID 21841196, 24367627, 18701495
- CAT (catalase): ExTRI2 (4 up, 0 down); PMID 27932512, 36627030
- CDK11B (cyclin dependent kinase 11B): ExTRI2; PMID 24134518
- MAP1LC3B (microtubule associated protein 1 light chain 3 beta): ExTRI2; PMID 24589849
- RCAN1 (regulator of calcineurin 1): ExTRI2, GEREDB (5 up, 0 down); PMID 18319259, 24140798
- LMAN1 (lectin, mannose binding 1): ExTRI2 (2 up, 0 down); PMID 12727195, 17535801, 35477478
- DDIT3 (DNA damage inducible transcript 3): ExTRI2, TRRUST, SIGNOR, DoRothEA_A (48 up, 4 down); PMID 17455323, 31226023, 23037953, 29270592, 29512699, 37501400, 36862017, 29901626 and 45 more
- CLOCK (clock circadian regulator): ExTRI2; PMID 30382078
- CPT1A (carnitine palmitoyltransferase 1A): ExTRI2; PMID 27207533
- SOD1 (superoxide dismutase 1): ExTRI2; PMID 36627030
- BRCA1 (BRCA1 DNA repair associated): ExTRI2 (2 up, 0 down); PMID 35752616
- SND1 (staphylococcal nuclease and tudor domain containing 1): ExTRI2; PMID 25494629
- EDEM1 (ER degradation enhancing alpha-mannosidase like protein 1): ExTRI2 (2 up, 1 down); PMID 15063770, 27587023, 32083795, 28524086, 27461470
- DNAJC3 (DnaJ heat shock protein family (Hsp40) member C3): ExTRI2, TRRUST, DoRothEA_A (3 up, 1 down); PMID 12601012, 24268736, 20554776
- CASP9 (caspase 9): ExTRI2; PMID 29512699
- NUCB1 (nucleobindin 1): ExTRI2, TRRUST, SIGNOR (4 up, 0 down); PMID 17686766
- CRYAB (crystallin alpha B): ExTRI2; PMID 21984182
- NAPA (NSF attachment protein alpha): ExTRI2; PMID 35609415
- MAP1LC3A (microtubule associated protein 1 light chain 3 alpha): ExTRI2 (2 up, 0 down); PMID 33469231, 30636656
- IRF3 (interferon regulatory factor 3): ExTRI2; PMID 23028052
- CBS (cystathionine beta-synthase): ExTRI2 (2 up, 0 down); PMID 38007457
- AMFR (autocrine motility factor receptor): ExTRI2; PMID 27461470
- MAPK8 (mitogen-activated protein kinase 8): ExTRI2; PMID 24911634
- CSN2 (casein beta): ExTRI2 (2 up, 0 down); PMID 31199575
- SESN2 (sestrin 2): ExTRI2 (2 up, 0 down); PMID 36841824, 28433684
- RNF130 (ring finger protein 130): ExTRI2; PMID 30842332
- PINK1 (PTEN induced kinase 1): ExTRI2; PMID 37807060
- EGF (epidermal growth factor): ExTRI2; PMID 32630838
- IL6 (interleukin 6): ExTRI2, GEREDB (5 up, 0 down); PMID 19336499, 27563820, 28826527, 37025177
- PDIA6 (protein disulfide isomerase family A member 6): ExTRI2 (3 up, 0 down); PMID 22609432
- SDF2L1 (stromal cell derived factor 2 like 1): ExTRI2 (2 up, 0 down); PMID 27581066
- HYOU1 (hypoxia up-regulated 1): ExTRI2, SIGNOR (3 up, 0 down); PMID 20861013, 17167033
- DMP1 (dentin matrix acidic phosphoprotein 1): ExTRI2; PMID 24570149
- RUNX2 (RUNX family transcription factor 2): ExTRI2; PMID 24726443
- RHEB (Ras homolog, mTORC1 binding): ExTRI2 (5 up, 0 down); PMID 30582446, 18650380
- DERL1 (derlin 1): ExTRI2; PMID 27461470
- FAR1 (fatty acyl-CoA reductase 1): ExTRI2 (3 up, 0 down); PMID 33666503
- PTGS2 (prostaglandin-endoperoxide synthase 2): ExTRI2 (5 up, 1 down); PMID 28803844, 28100484, 28246472
- BAX (BCL2 associated X, apoptosis regulator): ExTRI2 (2 up, 0 down); PMID 29512699, 32418909
- DNAJB9 (DnaJ heat shock protein family (Hsp40) member B9): ExTRI2; PMID 29725981
- ASNS (asparagine synthetase (glutamine-hydrolyzing)): ExTRI2 (2 up, 0 down); PMID 28629319, 18840095
- SNORD3A (small nucleolar RNA, C/D box 3A): ExTRI2; PMID 23349890
- VIM (vimentin): ExTRI2; PMID 26045172
- CYCS (cytochrome c, somatic): ExTRI2; PMID 29512699
- PPP1R15A (protein phosphatase 1 regulatory subunit 15A): ExTRI2; PMID 26567890, 21981022, 14742429
- CTH (cystathionine gamma-lyase): ExTRI2 (3 up, 0 down); PMID 35609415
- CASP3 (caspase 3): ExTRI2 (2 up, 1 down); PMID 29512699, 32234634, 30283292, 30036660, 24973711
- ATF4 (activating transcription factor 4): ExTRI2; PMID 32145589, 14742429, 29940794
- CDH15 (cadherin 15): ExTRI2; PMID 27207533
- PHLDA3 (pleckstrin homology like domain family A member 3): ExTRI2; PMID 25966993
- TP53 (tumor protein p53): ExTRI2 (2 up, 0 down); PMID 32724472, 31506423
- NR1H3 (nuclear receptor subfamily 1 group H member 3): ExTRI2; PMID 28972541
- PTPN1 (protein tyrosine phosphatase non-receptor type 1): ExTRI2, GEREDB (3 up, 0 down); PMID 19524131
- HERPUD1 (homocysteine inducible ER protein with ubiquitin like domain 1): ExTRI2 (2 up, 0 down); PMID 37800958, 27461470
- IFRD1 (interferon related developmental regulator 1): ExTRI2, NTNU Curated (2 up, 0 down); PMID 23517917
- PPIB (peptidylprolyl isomerase B): ExTRI2 (3 up, 0 down); PMID 26137159, 24270407
- ATG3 (autophagy related 3): ExTRI2 (2 up, 0 down); PMID 33537827, 28535855
- RORC (RAR related orphan receptor C): ExTRI2; PMID 36722941
- MANF (mesencephalic astrocyte derived neurotrophic factor): ExTRI2, NTNU Curated (5 up, 0 down); PMID 23864333, 29876740, 32327487, 18927462, 27581066
- SERP1 (stress associated endoplasmic reticulum protein 1): TFactS; PMID 14559994
- BDNF (brain derived neurotrophic factor): ExTRI2 (3 up, 0 down); PMID 23112876, 33378965
- ATG12 (autophagy related 12): ExTRI2 (2 up, 0 down); PMID 24589849, 33537827
- TMEM100 (transmembrane protein 100): ExTRI2; PMID 29690857
- IL6ST (interleukin 6 cytokine family signal transducer): ExTRI2; PMID 37391912
- PLAU (plasminogen activator, urokinase): ExTRI2; PMID 28854261
- ATP2A2 (ATPase sarcoplasmic/endoplasmic reticulum Ca2+ transporting 2): ExTRI2, TRRUST, TFactS, GEREDB, DoRothEA_A (4 up, 0 down); PMID 11595740, 24623133
- HAS2 (hyaluronan synthase 2): ExTRI2; PMID 28100484
- FGFR3 (fibroblast growth factor receptor 3): ExTRI2; PMID 30685387
- FDFT1 (farnesyl-diphosphate farnesyltransferase 1): ExTRI2 (2 up, 0 down); PMID 23924739
- MTOR (mechanistic target of rapamycin kinase): ExTRI2; PMID 37148176
- CCN2 (cellular communication network factor 2): ExTRI2 (4 up, 0 down); PMID 30639234, 32592071
- ADAM17 (ADAM metallopeptidase domain 17): ExTRI2; PMID 22105359
- SYVN1 (synoviolin 1): ExTRI2 (6 up, 0 down); PMID 12459480, 17967421, 15572843, 17059562, 37691654, 14607247, 18664523
- MFN2 (mitofusin 2): ExTRI2 (2 up, 0 down); PMID 24134518
- CALR (calreticulin): ExTRI2, TFactS, DoRothEA_A (12 up, 1 down); PMID 19659458, 22326432, 21266233, 27581066, 27587023, 30807184, 36853481, 28763460 and 3 more
- IFNA1 (interferon alpha 1): ExTRI2; PMID 33318509
- ALPP (alkaline phosphatase, placental): ExTRI2 (2 up, 0 down); PMID 24570149
- AIFM2 (AIF family member 2, ferroptosis suppressor): ExTRI2; PMID 32724472, 37501400
- HMGCR (3-hydroxy-3-methylglutaryl-CoA reductase): ExTRI2 (2 up, 0 down); PMID 23924739
- MYOCD (myocardin): ExTRI2; PMID 26105053
- CRELD2 (CRELD disulfide isomerase 2): ExTRI2 (2 up, 0 down); PMID 34549824, 19615339, 21106106, 30111858
- ITGAV (integrin subunit alpha V): ExTRI2; PMID 37314749
- MUC5AC (mucin 5AC, oligomeric mucus/gel-forming): ExTRI2; PMID 30336657
- TSSK4 (testis specific serine kinase 4): ExTRI2; PMID 34904262
- GLB1 (galactosidase beta 1): ExTRI2; PMID 27563820
- LGALS3 (galectin 3): ExTRI2; PMID 37314749
- CEBPB (CCAAT enhancer binding protein beta): ExTRI2 (2 up, 0 down); PMID 21300786
- SLC7A11 (solute carrier family 7 member 11): ExTRI2; PMID 23112876
- TBX20 (T-box transcription factor 20): ExTRI2; PMID 36805334
- FGF2 (fibroblast growth factor 2): ExTRI2 (4 up, 0 down); PMID 34296071, 22403402
- NPPA (natriuretic peptide A): ExTRI2; PMID 9685422
- BCL2 (BCL2 apoptosis regulator): ExTRI2 (3 up, 1 down); PMID 29512699, 29483204, 32234634, 21841196, 24911634
- CANX (calnexin): ExTRI2 (3 up, 0 down); PMID 30807184, 28763460, 37691654, 25171176
- DSPP (dentin sialophosphoprotein): ExTRI2; PMID 24570149
- TNFRSF10B (TNF receptor superfamily member 10b): ExTRI2 (3 up, 0 down); PMID 17575157, 17652336, 20003459
- DAPK1 (death associated protein kinase 1): ExTRI2 (7 up, 0 down); PMID 22874566, 25135476, 22699507, 27590344, 27085326
- DERL3 (derlin 3): ExTRI2, GEREDB (4 up, 0 down); PMID 19940266, 24140798
- CTSD (cathepsin D): ExTRI2; PMID 37511300
- PPARA (peroxisome proliferator activated receptor alpha): ExTRI2 (2 up, 3 down); PMID 32373236, 27207533, 30639234
- TRPV6 (transient receptor potential cation channel subfamily V member 6): ExTRI2 (2 up, 0 down); PMID 29758225
- RTN4 (reticulon 4): ExTRI2 (2 up, 0 down); PMID 23149668, 21697531
- THBS4 (thrombospondin 4): ExTRI2; PMID 26356734
- NOTCH1 (notch receptor 1): ExTRI2; PMID 26716508
- PTGFR (prostaglandin F receptor): ExTRI2; PMID 28100484
- GATA4 (GATA binding protein 4): ExTRI2; PMID 16452489
- XBP1 (X-box binding protein 1): ExTRI2, TRRUST, TFactS, SIGNOR, NTNU Curated, DoRothEA_A (24 up, 6 down); PMID 20003459, 24269637, 31226023, 12949534, 22865880, 26838784, 19322020, 31176760 and 25 more
- STAT3 (signal transducer and activator of transcription 3): ExTRI2; PMID 36722941

Repressed targets (50):
- ACTA1 (actin alpha 1, skeletal muscle): ExTRI2; PMID 32085622
- ACTN2 (actinin alpha 2): ExTRI2; PMID 32451822
- ACTN3 (actinin alpha 3): ExTRI2; PMID 32451822
- APP (amyloid beta precursor protein): ExTRI2; PMID 31928492
- BACE1 (beta-secretase 1): ExTRI2 (0 up, 2 down); PMID 31928492
- BCL2L1 (BCL2 like 1): ExTRI2; PMID 21841196
- CD68 (CD68 molecule): ExTRI2; PMID 34222317
- CDH1 (cadherin 1): ExTRI2; PMID 26045172
- CENPF (centromere protein F): ExTRI2 (0 up, 2 down); PMID 32973403
- CFTR (CF transmembrane conductance regulator): ExTRI2 (1 up, 1 down); PMID 34831204, 35752380
- CIDEA (cell death inducing DFFA like effector a): ExTRI2; PMID 33661766
- CREB1 (cAMP responsive element binding protein 1): ExTRI2; PMID 20022930
- CXCL8 (C-X-C motif chemokine ligand 8): ExTRI2; PMID 22228760
- EIF2AK3 (eukaryotic translation initiation factor 2 alpha kinase 3): ExTRI2 (1 up, 1 down); PMID 36696173, 35513857
- ELANE (elastase, neutrophil expressed): ExTRI2; PMID 36630963
- ERN1 (endoplasmic reticulum to nucleus signaling 1): ExTRI2 (1 up, 4 down); PMID 30287689, 36696173, 30625303
- FOS (Fos proto-oncogene, AP-1 transcription factor subunit): ExTRI2, NTNU Curated (2 up, 1 down); PMID 9271374, 29423270, 26724566
- G6PC1 (glucose-6-phosphatase catalytic subunit 1): ExTRI2, GEREDB, NTNU Curated (0 up, 7 down); PMID 20022930, 22386934
- GANAB (glucosidase II alpha subunit): ExTRI2; PMID 37376599
- GHRL (ghrelin and obestatin prepropeptide): ExTRI2; PMID 31324878
- IGFBP4 (insulin like growth factor binding protein 4): ExTRI2; PMID 28100484
- IL17A (interleukin 17A): ExTRI2 (1 up, 1 down); PMID 38007457, 36722941
- INS (insulin): ExTRI2, GEREDB; PMID 18450959, 30719005
- INSR (insulin receptor): ExTRI2; PMID 21841811
- KCNH2 (potassium voltage-gated channel subfamily H member 2): ExTRI2; PMID 38015761
- MAFA (MAF bZIP transcription factor A): ExTRI2, TRRUST, GEREDB (0 up, 3 down); PMID 18450959
- MAPK14 (mitogen-activated protein kinase 14): ExTRI2; PMID 26559273
- MEF2A (myocyte enhancer factor 2A): ExTRI2, GEREDB (1 up, 2 down); PMID 20165829
- MIR455 (microRNA 455): ExTRI2 (0 up, 2 down); PMID 22326432
- MPO (myeloperoxidase): ExTRI2; PMID 34222317
- NLRP3 (NLR family pyrin domain containing 3): ExTRI2; PMID 25593314
- NR0B2 (nuclear receptor subfamily 0 group B member 2): ExTRI2, TRRUST (2 up, 1 down); PMID 18450959
- PCK1 (phosphoenolpyruvate carboxykinase 1): ExTRI2, NTNU Curated (1 up, 7 down); PMID 20022930
- PCK2 (phosphoenolpyruvate carboxykinase 2, mitochondrial): GEREDB; PMID 20022930
- PDCD4 (programmed cell death 4): ExTRI2; PMID 37549728
- PDX1 (pancreatic and duodenal homeobox 1): TRRUST, GEREDB (0 up, 2 down); PMID 18450959
- PLAT (plasminogen activator, tissue type): ExTRI2 (1 up, 1 down); PMID 30504459
- PLIN2 (perilipin 2): ExTRI2; PMID 20631254
- PLK4 (polo like kinase 4): ExTRI2 (0 up, 3 down); PMID 31926341, 35293662
- PPARGC1A (PPARG coactivator 1 alpha): ExTRI2, GEREDB (0 up, 3 down); PMID 20165829
- PPM1H (protein phosphatase, Mg2+/Mn2+ dependent 1H): ExTRI2 (1 up, 2 down); PMID 37456776
- PVR (PVR cell adhesion molecule): ExTRI2; PMID 25209846
- RHO (rhodopsin): ExTRI2 (1 up, 3 down); PMID 22956602, 24664756, 34381136
- SCNN1A (sodium channel epithelial 1 subunit alpha): ExTRI2; PMID 25413317
- SERPINA1 (serpin family A member 1): ExTRI2; PMID 36630963
- SLC2A4 (solute carrier family 2 member 4): ExTRI2, GEREDB (0 up, 3 down); PMID 20165829
- SREBF1 (sterol regulatory element binding transcription factor 1): ExTRI2; PMID 22386934
- SREBF2 (sterol regulatory element binding transcription factor 2): ExTRI2; PMID 14765107
- TTR (transthyretin): ExTRI2 (0 up, 3 down); PMID 35626697
- VEGFA (vascular endothelial growth factor A): ExTRI2, GEREDB (2 up, 1 down); PMID 20221394, 23395094

Targets with no sign in the literature, given a positive sign by the database's default rules (22):
- TNFAIP3 (TNF alpha induced protein 3): ExTRI2; PMID 24959724
- GCLM (glutamate-cysteine ligase modifier subunit): ExTRI2; PMID 31861550
- FAS (Fas cell surface death receptor): ExTRI2; PMID 29512699
- PGF (placental growth factor): ExTRI2; PMID 26648175
- PLA2G4A (phospholipase A2 group IVA): ExTRI2; PMID 35089606
- SRF (serum response factor): TRRUST, DoRothEA_A; PMID 9271374
- ENTPD5 (ectonucleoside triphosphate diphosphohydrolase 5): ExTRI2; PMID 36824269
- AGRP (agouti related neuropeptide): ExTRI2; PMID 32575098
- BIRC3 (baculoviral IAP repeat containing 3): ExTRI2; PMID 36300114
- HMGA2 (high mobility group AT-hook 2): ExTRI2; PMID 34284697
- CXCL10 (C-X-C motif chemokine ligand 10): ExTRI2; PMID 26336986
- CREB3L3 (cAMP responsive element binding protein 3 like 3): ExTRI2; PMID 17875199
- ESRRG (estrogen related receptor gamma): ExTRI2; PMID 23716639
- PDIA3 (protein disulfide isomerase family A member 3): ExTRI2; PMID 25331812
- RBM38 (RNA binding motif protein 38): ExTRI2; PMID 26046131
- EIF2A (eukaryotic translation initiation factor 2A): ExTRI2; PMID 32145589
- CASP8 (caspase 8): ExTRI2; PMID 29512699
- PTHLH (parathyroid hormone like hormone): ExTRI2; PMID 26527399
- DNAJB6 (DnaJ heat shock protein family (Hsp40) member B6): ExTRI2; PMID 37662379
- IHH (Indian hedgehog signaling molecule): ExTRI2; PMID 26527399
- ALG12 (ALG12 alpha-1,6-mannosyltransferase): ExTRI2; PMID 23818223, 21106106
- MIR494 (microRNA 494): ExTRI2; PMID 34322482
